Reaction: luteolin (MNXM1086) + UDP-alpha-D-glucose (MNXM1364019) = UDP (MNXM1102128) + kaempferol 3-O-beta-D-glucoside (MNXM1371610) + H(+) (MNXM1)
Mass and charge balanced.

The same reaction in each source database:
- ModelSEED: UDP-glucose + Luteolin = UDP + Kaempferol 3-O-glucoside

Names: UDPglucose:flavonol 3-O-D-glucosyltransferase; R06611; flavonol 3-O-glucosyltransferase
EC numbers: 2.4.1.91 (flavonol 3-O-glucosyltransferase)
Source identifiers: ModelSEED rxn04463
MetaNetX MNXR144539
